Curated chemical-gene interactions, Comparative Toxicogenomics Database (part 4 of 6)
Organism: Rattus norvegicus

- [the compound co-treated with [Testosterone co-treated with Estradiol]] results in increased expression of LILRB4 mRNA (PMID 32741896)
- [the compound co-treated with [Testosterone co-treated with Estradiol]] results in increased expression of LILRC2 mRNA (PMID 32741896)
- [the compound co-treated with [Testosterone co-treated with Estradiol]] results in increased expression of LOXL1 mRNA (PMID 32741896)
- [the compound co-treated with [Testosterone co-treated with Estradiol]] results in decreased expression of LRCOL1 mRNA (PMID 32741896)
- [the compound co-treated with [Testosterone co-treated with Estradiol]] results in increased expression of LRG1 mRNA (PMID 32741896)
- [the compound co-treated with [Testosterone co-treated with Estradiol]] results in decreased expression of LRRC1 mRNA (PMID 32741896)
- [the compound co-treated with [Testosterone co-treated with Estradiol]] results in increased expression of LRRC17 mRNA (PMID 32741896)
- [the compound co-treated with [Testosterone co-treated with Estradiol]] results in increased expression of LRRC4 mRNA (PMID 32741896)
- [the compound co-treated with [Testosterone co-treated with Estradiol]] results in decreased expression of LRRC73 mRNA (PMID 32741896)
- [the compound co-treated with [Testosterone co-treated with Estradiol]] results in increased expression of LRRC74A mRNA (PMID 32741896)
- [the compound co-treated with [Testosterone co-treated with Estradiol]] results in increased expression of LRRN4CL mRNA (PMID 32741896)
- [the compound co-treated with [Testosterone co-treated with Estradiol]] results in increased expression of LSP1 mRNA (PMID 32741896)
- [the compound co-treated with [Testosterone co-treated with Estradiol]] results in increased expression of LST1 mRNA (PMID 32741896)
- [the compound co-treated with [Testosterone co-treated with Estradiol]] results in increased expression of LTK mRNA (PMID 32741896)
- [the compound co-treated with [Testosterone co-treated with Estradiol]] results in increased expression of LY49I7 mRNA (PMID 32741896)
- [the compound co-treated with [Testosterone co-treated with Estradiol]] results in increased expression of LY49I9 mRNA (PMID 32741896)
- [the compound co-treated with [Testosterone co-treated with Estradiol]] results in increased expression of LY49S3 mRNA (PMID 32741896)
- [the compound co-treated with [Testosterone co-treated with Estradiol]] results in increased expression of LY49S6 mRNA (PMID 32741896)
- [the compound co-treated with [Testosterone co-treated with Estradiol]] results in increased expression of LY49SI1 mRNA (PMID 32741896)
- [the compound co-treated with [Testosterone co-treated with Estradiol]] results in increased expression of LY49SI2 mRNA (PMID 32741896)
- [the compound co-treated with [Testosterone co-treated with Estradiol]] results in increased expression of LY6AL mRNA (PMID 32741896)
- [the compound co-treated with [Testosterone co-treated with Estradiol]] results in increased expression of LY6C mRNA (PMID 32741896)
- [the compound co-treated with [Testosterone co-treated with Estradiol]] results in increased expression of LY6CL1 mRNA (PMID 32741896)
- [the compound co-treated with [Testosterone co-treated with Estradiol]] results in increased expression of LY6E mRNA (PMID 32741896)
- [the compound co-treated with [Testosterone co-treated with Estradiol]] results in increased expression of LY6L mRNA (PMID 32741896)
- [the compound co-treated with [Testosterone co-treated with Estradiol]] results in increased expression of LY86 mRNA (PMID 32741896)
- [the compound co-treated with [Testosterone co-treated with Estradiol]] results in increased expression of LYL1 mRNA (PMID 32741896)
- [the compound co-treated with [Testosterone co-treated with Estradiol]] results in increased expression of LYNX1 mRNA (PMID 32741896)
- [the compound co-treated with [Testosterone co-treated with Estradiol]] results in increased expression of LYPD8 mRNA (PMID 32741896)
- [the compound co-treated with [Testosterone co-treated with Estradiol]] results in increased expression of LYZ2 mRNA (PMID 32741896)
- [the compound co-treated with [Testosterone co-treated with Estradiol]] results in decreased expression of MACROD2 mRNA (PMID 32741896)
- [the compound co-treated with [Testosterone co-treated with Estradiol]] results in increased expression of MAF mRNA (PMID 32741896)
- [the compound co-treated with [Testosterone co-treated with Estradiol]] results in increased expression of MALL mRNA (PMID 32741896)
- [the compound co-treated with [Testosterone co-treated with Estradiol]] results in increased expression of MAN1C1 mRNA (PMID 32741896)
- [the compound co-treated with [Testosterone co-treated with Estradiol]] results in increased expression of MARCKSL1 mRNA (PMID 32741896)
- [the compound co-treated with [Testosterone co-treated with Estradiol]] results in increased expression of MCEMP1 mRNA (PMID 32741896)
- [the compound co-treated with [Testosterone co-treated with Estradiol]] results in increased expression of MCM3 mRNA (PMID 32741896)
- [the compound co-treated with [Testosterone co-treated with Estradiol]] results in decreased expression of MCOLN2 mRNA (PMID 32741896)
- [the compound co-treated with [Testosterone co-treated with Estradiol]] results in decreased expression of MCOLN3 mRNA (PMID 32741896)
- [the compound co-treated with [Testosterone co-treated with Estradiol]] results in increased expression of MFAP2 mRNA (PMID 32741896)
- [the compound co-treated with [Testosterone co-treated with Estradiol]] results in increased expression of MGAM mRNA (PMID 32741896)
- [the compound co-treated with [Testosterone co-treated with Estradiol]] results in increased expression of MILR1 mRNA (PMID 32741896)
- [the compound co-treated with [Testosterone co-treated with Estradiol]] results in increased expression of MKI67 mRNA (PMID 32741896)
- [the compound co-treated with [Testosterone co-treated with Estradiol]] results in increased expression of MMP2 mRNA (PMID 32741896)
- [the compound co-treated with [Testosterone co-treated with Estradiol]] results in decreased expression of MMP28 mRNA (PMID 32741896)
- [the compound co-treated with [Testosterone co-treated with Estradiol]] results in increased expression of MMP8 mRNA (PMID 32741896)
- [the compound co-treated with [Testosterone co-treated with Estradiol]] results in increased expression of MNDA mRNA (PMID 32741896)
- [the compound co-treated with [Testosterone co-treated with Estradiol]] results in increased expression of MPEG1 mRNA (PMID 32741896)
- bisphenol A diglycidyl ether inhibits the reaction [the compound inhibits the reaction [[Oxygen deficiency co-treated with Blood Glucose deficiency] results in increased expression of MPO protein]] (PMID 27363640)
- the compound inhibits the reaction [[Oxygen deficiency co-treated with Blood Glucose deficiency] results in increased expression of MPO protein] (PMID 27363640)
- [the compound co-treated with [Testosterone co-treated with Estradiol]] results in increased expression of MPZ mRNA (PMID 32741896)
- [the compound co-treated with [Testosterone co-treated with Estradiol]] results in increased expression of MRC1 mRNA (PMID 32741896)
- [the compound co-treated with [Testosterone co-treated with Estradiol]] results in increased expression of MRGPRX3 mRNA (PMID 32741896)
- [the compound co-treated with [Testosterone co-treated with Estradiol]] results in increased expression of MS4A1 mRNA (PMID 32741896)
- [the compound co-treated with [Testosterone co-treated with Estradiol]] results in increased expression of MS4A10 mRNA (PMID 32741896)
- [the compound co-treated with [Testosterone co-treated with Estradiol]] results in increased expression of MS4A12 mRNA (PMID 32741896)
- [the compound co-treated with [Testosterone co-treated with Estradiol]] results in increased expression of MS4A18 mRNA (PMID 32741896)
- [the compound co-treated with [Testosterone co-treated with Estradiol]] results in increased expression of MS4A4E mRNA (PMID 32741896)
- [the compound co-treated with [Testosterone co-treated with Estradiol]] results in increased expression of MS4A6A mRNA (PMID 32741896)
- [the compound co-treated with [Testosterone co-treated with Estradiol]] results in increased expression of MS4A6BL1 mRNA (PMID 32741896)
- [the compound co-treated with [Testosterone co-treated with Estradiol]] results in increased expression of MS4A6E mRNA (PMID 32741896)
- [the compound co-treated with [Testosterone co-treated with Estradiol]] results in increased expression of MS4A7 mRNA (PMID 32741896)
- [the compound co-treated with [Testosterone co-treated with Estradiol]] results in increased expression of MSC mRNA (PMID 32741896)
- [the compound co-treated with [Testosterone co-treated with Estradiol]] results in increased expression of MSLN mRNA (PMID 32741896)
- the compound promotes the reaction [Progesterone results in decreased expression of MSTN mRNA] (PMID 18845635)
- [the compound co-treated with [Testosterone co-treated with Estradiol]] results in decreased expression of MT3 mRNA (PMID 32741896)
- [the compound co-treated with [Testosterone co-treated with Estradiol]] results in decreased expression of MT4 mRNA (PMID 32741896)
- [the compound co-treated with [Testosterone co-treated with Estradiol]] results in increased expression of MTHFD2L mRNA (PMID 32741896)
- [the compound co-treated with [Testosterone co-treated with Estradiol]] results in decreased expression of MUM1L1 mRNA (PMID 32741896)
- [the compound co-treated with [Testosterone co-treated with Estradiol]] results in increased expression of MX1 mRNA (PMID 32741896)
- [the compound co-treated with [Testosterone co-treated with Estradiol]] results in increased expression of MYCN mRNA (PMID 32741896)
- [the compound co-treated with [Testosterone co-treated with Estradiol]] results in decreased expression of MYLK3 mRNA (PMID 32741896)
- [the compound co-treated with [Testosterone co-treated with Estradiol]] results in increased expression of MYO1F mRNA (PMID 32741896)
- [the compound co-treated with [Testosterone co-treated with Estradiol]] results in increased expression of MYO7A mRNA (PMID 32741896)
- [the compound co-treated with [Testosterone co-treated with Estradiol]] results in increased expression of MZB1 mRNA (PMID 32741896)
- [the compound co-treated with [Testosterone co-treated with Estradiol]] results in increased expression of N4BP2L2 mRNA (PMID 32741896)
- [the compound co-treated with [Testosterone co-treated with Estradiol]] results in increased expression of NAAA mRNA (PMID 32741896)
- [the compound co-treated with [Testosterone co-treated with Estradiol]] results in increased expression of NAPEPLD mRNA (PMID 32741896)
- [the compound co-treated with [Testosterone co-treated with Estradiol]] results in increased expression of NAPSA mRNA (PMID 32741896)
- [the compound co-treated with [Testosterone co-treated with Estradiol]] results in increased expression of NAV3 mRNA (PMID 32741896)
- [the compound co-treated with [Testosterone co-treated with Estradiol]] results in decreased expression of NCAM1 mRNA (PMID 32741896)
- [the compound co-treated with [Testosterone co-treated with Estradiol]] results in increased expression of NCF1 mRNA (PMID 32741896)
- [the compound co-treated with [Testosterone co-treated with Estradiol]] results in increased expression of NCF4 mRNA (PMID 32741896)
- [the compound co-treated with [Testosterone co-treated with Estradiol]] results in increased expression of NCKAP1L mRNA (PMID 32741896)
- [the compound co-treated with [Testosterone co-treated with Estradiol]] results in increased expression of NDC80 mRNA (PMID 32741896)
- [the compound co-treated with [Testosterone co-treated with Estradiol]] results in decreased expression of NDFIP2 mRNA (PMID 32741896)
- [the compound co-treated with [Testosterone co-treated with Estradiol]] results in increased expression of NEK6 mRNA (PMID 32741896)
- [the compound co-treated with [Testosterone co-treated with Estradiol]] results in increased expression of NELL2 mRNA (PMID 32741896)
- [the compound co-treated with [Testosterone co-treated with Estradiol]] results in increased expression of NEURL3 mRNA (PMID 32741896)
- [the compound co-treated with [Testosterone co-treated with Estradiol]] results in increased expression of NFAM1 mRNA (PMID 32741896)
- [the compound co-treated with [Testosterone co-treated with Estradiol]] results in increased expression of NFE2 mRNA (PMID 32741896)
- [the compound co-treated with [Testosterone co-treated with Estradiol]] results in increased expression of NFKBID mRNA (PMID 32741896)
- [the compound co-treated with [Testosterone co-treated with Estradiol]] results in decreased expression of NKD1 mRNA (PMID 32741896)
- [the compound co-treated with [Testosterone co-treated with Estradiol]] results in increased expression of NKG7 mRNA (PMID 32741896)
- [the compound co-treated with [Testosterone co-treated with Estradiol]] results in decreased expression of NKX1-2 mRNA (PMID 32741896)
- [the compound co-treated with [Testosterone co-treated with Estradiol]] results in increased expression of NLRC3 mRNA (PMID 32741896)
- [the compound co-treated with [Testosterone co-treated with Estradiol]] results in increased expression of NLRC5 mRNA (PMID 32741896)
- [the compound co-treated with [Testosterone co-treated with Estradiol]] results in increased expression of NLRP12 mRNA (PMID 32741896)
- [the compound co-treated with [Testosterone co-treated with Estradiol]] results in increased expression of NLRP1A mRNA (PMID 32741896)
- [Dietary Fats co-treated with the compound] results in increased expression of NLRP3 mRNA (PMID 39368565)
- [Dietary Fats co-treated with the compound] results in increased expression of NLRP3 protein (PMID 39368565)
- [the compound co-treated with [Testosterone co-treated with Estradiol]] results in increased expression of NLRP3 mRNA (PMID 32741896)
- [the compound co-treated with [Testosterone co-treated with Estradiol]] results in decreased expression of NOL10 mRNA (PMID 32741896)
- [Progesterone co-treated with the compound] results in increased expression of NOS1 protein (PMID 15347845)
- [the compound co-treated with [Testosterone co-treated with Estradiol]] results in increased expression of NOX4 mRNA (PMID 32741896)
- [the compound co-treated with [Testosterone co-treated with Estradiol]] results in increased expression of NOXO1 mRNA (PMID 32741896)
- [the compound co-treated with [Testosterone co-treated with Estradiol]] results in increased expression of NP4 mRNA (PMID 32741896)
- [the compound co-treated with [Testosterone co-treated with Estradiol]] results in increased expression of NPR1 mRNA (PMID 32741896)
- [the compound co-treated with [Testosterone co-treated with Estradiol]] results in increased expression of NPY4R mRNA (PMID 32741896)
- [the compound co-treated with [Testosterone co-treated with Estradiol]] results in decreased expression of NR2E3 mRNA (PMID 32741896)
- [the compound co-treated with [Testosterone co-treated with Estradiol]] results in increased expression of NR5A2 mRNA (PMID 32741896)
- [the compound co-treated with [Testosterone co-treated with Estradiol]] results in increased expression of NRGN mRNA (PMID 32741896)
- [the compound co-treated with [Testosterone co-treated with Estradiol]] results in increased expression of NRP1 mRNA (PMID 32741896)
- [the compound co-treated with [Testosterone co-treated with Estradiol]] results in decreased expression of NXPH3 mRNA (PMID 32741896)
- [the compound co-treated with [Testosterone co-treated with Estradiol]] results in increased expression of OAS1A mRNA (PMID 32741896)
- [the compound co-treated with [Testosterone co-treated with Estradiol]] results in increased expression of OAS1B mRNA (PMID 32741896)
- [the compound co-treated with [Testosterone co-treated with Estradiol]] results in increased expression of OAS1I mRNA (PMID 32741896)
- [the compound co-treated with [Testosterone co-treated with Estradiol]] results in increased expression of OAS1K mRNA (PMID 32741896)
- [the compound co-treated with [Testosterone co-treated with Estradiol]] results in increased expression of OAS2 mRNA (PMID 32741896)
- [the compound co-treated with [Testosterone co-treated with Estradiol]] results in increased expression of OASL mRNA (PMID 32741896)
- [the compound co-treated with [Testosterone co-treated with Estradiol]] results in increased expression of OASL2 mRNA (PMID 32741896)
- [the compound co-treated with [Testosterone co-treated with Estradiol]] results in decreased expression of OBP1F mRNA (PMID 32741896)
- [the compound co-treated with [Testosterone co-treated with Estradiol]] results in increased expression of OBP2A mRNA (PMID 32741896)
- [the compound co-treated with [Testosterone co-treated with Estradiol]] results in increased expression of OBSCN mRNA (PMID 32741896)
- Fulvestrant inhibits the reaction [the compound results in increased expression of OCLN mRNA] (PMID 19433574)
- [the compound co-treated with [Testosterone co-treated with Estradiol]] results in increased expression of OLR1 mRNA (PMID 32741896)
- [the compound co-treated with [Testosterone co-treated with Estradiol]] results in increased expression of OR10AA1 mRNA (PMID 32741896)
- [the compound co-treated with [Testosterone co-treated with Estradiol]] results in increased expression of OR2B11 mRNA (PMID 32741896)
- [the compound co-treated with [Testosterone co-treated with Estradiol]] results in increased expression of OSM mRNA (PMID 32741896)
- [the compound co-treated with [Testosterone co-treated with Estradiol]] results in decreased expression of OVOL1 mRNA (PMID 32741896)
- [the compound co-treated with [Testosterone co-treated with Estradiol]] results in decreased expression of P2RX3 mRNA (PMID 32741896)
- [the compound co-treated with [Testosterone co-treated with Estradiol]] results in increased expression of P2RY12 mRNA (PMID 32741896)
- [the compound co-treated with [Testosterone co-treated with Estradiol]] results in increased expression of P2RY13 mRNA (PMID 32741896)
- [the compound co-treated with [Testosterone co-treated with Estradiol]] results in increased expression of PADI2 mRNA (PMID 32741896)
- [the compound co-treated with [Testosterone co-treated with Estradiol]] results in decreased expression of PANK1 mRNA (PMID 32741896)
- [the compound co-treated with [Testosterone co-treated with Estradiol]] results in increased expression of PAQR4 mRNA (PMID 32741896)
- Quercetin inhibits the reaction [the compound results in increased cleavage of PARP1 protein] (PMID 24316378)
- [the compound co-treated with [Testosterone co-treated with Estradiol]] results in increased expression of PARP12 mRNA (PMID 32741896)
- [the compound co-treated with [Testosterone co-treated with Estradiol]] results in increased expression of PARP14 mRNA (PMID 32741896)
- [the compound co-treated with [Testosterone co-treated with Estradiol]] results in increased expression of PARPBP mRNA (PMID 32741896)
- [the compound co-treated with [Testosterone co-treated with Estradiol]] results in increased expression of PARVG mRNA (PMID 32741896)
- [the compound co-treated with [Testosterone co-treated with Estradiol]] results in increased expression of PCDH17 mRNA (PMID 32741896)
- [the compound co-treated with [Testosterone co-treated with Estradiol]] results in increased expression of PDCD1 mRNA (PMID 32741896)
- [the compound co-treated with [Testosterone co-treated with Estradiol]] results in increased expression of PDE3A mRNA (PMID 32741896)
- [the compound co-treated with [Testosterone co-treated with Estradiol]] results in increased expression of PDE7A mRNA (PMID 32741896)
- [the compound co-treated with [Testosterone co-treated with Estradiol]] results in increased expression of PDGFRA mRNA (PMID 32741896)
- [the compound co-treated with [Testosterone co-treated with Estradiol]] results in increased expression of PGA5 mRNA (PMID 32741896)
- [the compound co-treated with [Testosterone co-treated with Estradiol]] results in increased expression of PGLYRP1 mRNA (PMID 32741896)
- [the compound co-treated with [Testosterone co-treated with Estradiol]] results in increased expression of PHGR1 mRNA (PMID 32741896)
- [the compound co-treated with [Testosterone co-treated with Estradiol]] results in decreased expression of PHOSPHO1 mRNA (PMID 32741896)
- [the compound co-treated with [Testosterone co-treated with Estradiol]] results in decreased expression of PIGU mRNA (PMID 32741896)
- [the compound co-treated with [Testosterone co-treated with Estradiol]] results in increased expression of PIK3CD mRNA (PMID 32741896)
- [the compound co-treated with [Testosterone co-treated with Estradiol]] results in increased expression of PILRB2 mRNA (PMID 32741896)
- [the compound co-treated with [Testosterone co-treated with Estradiol]] results in increased expression of PILRB2L1 mRNA (PMID 32741896)
- [the compound co-treated with [Testosterone co-treated with Estradiol]] results in increased expression of PILRB2L3 mRNA (PMID 32741896)
- [the compound co-treated with [Testosterone co-treated with Estradiol]] results in increased expression of PILRB-PS6 mRNA (PMID 32741896)
- [the compound co-treated with [Testosterone co-treated with Estradiol]] results in increased expression of PINLYP mRNA (PMID 32741896)
- [the compound co-treated with [Testosterone co-treated with Estradiol]] results in increased expression of PIP4K2A mRNA (PMID 32741896)
- [the compound co-treated with [Testosterone co-treated with Estradiol]] results in increased expression of PIRA12 mRNA (PMID 32741896)
- [the compound co-treated with [Testosterone co-treated with Estradiol]] results in increased expression of PIRA2 mRNA (PMID 32741896)
- [the compound co-treated with [Testosterone co-treated with Estradiol]] results in increased expression of PIRB mRNA (PMID 32741896)
- [the compound co-treated with [Testosterone co-treated with Estradiol]] results in increased expression of PLA2G2A mRNA (PMID 32741896)
- [the compound co-treated with [Testosterone co-treated with Estradiol]] results in increased expression of PLA2G2D mRNA (PMID 32741896)
- [the compound co-treated with [Testosterone co-treated with Estradiol]] results in increased expression of PLA2G5 mRNA (PMID 32741896)
- [the compound co-treated with [Testosterone co-treated with Estradiol]] results in increased expression of PLA2G7 mRNA (PMID 32741896)
- [the compound co-treated with [Testosterone co-treated with Estradiol]] results in increased expression of PLAC8 mRNA (PMID 32741896)
- [the compound co-treated with [Testosterone co-treated with Estradiol]] results in increased expression of PLAT mRNA (PMID 32741896)
- [the compound co-treated with [Testosterone co-treated with Estradiol]] results in increased expression of PLAUR mRNA (PMID 32741896)
- [the compound co-treated with [Testosterone co-treated with Estradiol]] results in increased expression of PLBD1 mRNA (PMID 32741896)
- [the compound co-treated with [Testosterone co-treated with Estradiol]] results in increased expression of PLCB2 mRNA (PMID 32741896)
- [the compound co-treated with [Testosterone co-treated with Estradiol]] results in increased expression of PLCL2 mRNA (PMID 32741896)
- [the compound co-treated with [Testosterone co-treated with Estradiol]] results in decreased expression of PLCZ1 mRNA (PMID 32741896)
- [the compound co-treated with [Testosterone co-treated with Estradiol]] results in increased expression of PLD2 mRNA (PMID 32741896)
- [the compound co-treated with [Testosterone co-treated with Estradiol]] results in increased expression of PLD4 mRNA (PMID 32741896)
- [the compound co-treated with [Testosterone co-treated with Estradiol]] results in increased expression of PLEK mRNA (PMID 32741896)
- [the compound co-treated with [Testosterone co-treated with Estradiol]] results in increased expression of PLOD2 mRNA (PMID 32741896)
- [the compound co-treated with [Testosterone co-treated with Estradiol]] results in increased expression of PLS1 mRNA (PMID 32741896)
- [the compound co-treated with [Testosterone co-treated with Estradiol]] results in increased expression of PLTP mRNA (PMID 32741896)
- [the compound co-treated with [Testosterone co-treated with Estradiol]] results in increased expression of PLXDC2 mRNA (PMID 32741896)
- [the compound co-treated with [Testosterone co-treated with Estradiol]] results in increased expression of PLXNB3 mRNA (PMID 32741896)
- [the compound co-treated with [Testosterone co-treated with Estradiol]] results in increased expression of PMAIP1 mRNA (PMID 32741896)
- [the compound co-treated with [Testosterone co-treated with Estradiol]] results in increased expression of PMP22 mRNA (PMID 32741896)
- [the compound co-treated with [Testosterone co-treated with Estradiol]] results in increased expression of PNMA8B mRNA (PMID 32741896)
- [the compound co-treated with [Testosterone co-treated with Estradiol]] results in increased expression of PODNL1 mRNA (PMID 32741896)
- [the compound co-treated with [Testosterone co-treated with Estradiol]] results in increased expression of POSTN mRNA (PMID 32741896)

Compound: estradiol 3-benzoate (MeSH C074283)
